Subunit: GCC1
Organism: Homo sapiens

Complexes listed under this subunit:
- HT_DM_Cluster535: UGT2B11, UGT2A2, UGT2B15, UGT8, UGT3A2, UGT3A1, GCC1 [Compleat; PMID 22036573]